A compound

## Properties
* Formula: C28H31FN4O
* Exact mass: 458.2482
* Mol weight: 458.57

Name of this compound: Astemizole
KEGG compound C06832

## Comment
* Same as: D00234

## Cross-references
* CAS: 68844-77-9
* PubChem: 9050
* ChEBI: 2896
* PDB-CCD: XB7[PDBj]
* NIKKAJI: J18.595G
